Drug: Stamulumab (USAN)
KEGG drug D05917

[Properties]
  Type: Monoclonal antibody

[Efficacy]
  Myostatin inhibitor

[Targets]
  MSTN

[Pathways of the targets]
  Cytokine-cytokine receptor interaction (hsa04060)

[Classification]
  Target-based classification of drugs > Cytokines and receptors > Cytokines > Transforming growth factors (RSTK-binding) > MSTN

[Comment]
  Treatment of muscular dystrophy and age-related sarcopenia or frailty

[Cross-references]
  CAS: 705287-60-1
  PubChem: 47207575
